Pathway: lipopolysaccharide biosynthesis
Organism: Koribacter versatilis (strain Ellin345)

Class: Bacterial outer membrane biogenesis

Member: 2-dehydro-3-deoxyphosphooctonate aldolase, gene kdsA (Acid345_3669), UniProt Q1IKD0, EC 2.5.1.55
  D-arabinose 5-phosphate + phosphoenolpyruvate + H2O = 3-deoxy-alpha-D-manno-2-octulosonate-8-phosphate + phosphate [RHEA:14053]
  Location: Cytoplasm
  Evidence for the pathway: by sequence model
Member: 3-deoxy-manno-octulosonate cytidylyltransferase, gene kdsB (Acid345_0573), UniProt Q1IU72, EC 2.7.7.38
  3-deoxy-alpha-D-manno-oct-2-ulosonate + CTP = CMP-3-deoxy-beta-D-manno-octulosonate + diphosphate [RHEA:23448]
  Location: Cytoplasm
  Function: Activates KDO (a required 8-carbon sugar) for incorporation into bacterial lipopolysaccharide in Gram-negative bacteria.
  Evidence for the pathway: by sequence model
